MNXR110735: 1-nitro-7-hydroxy-8-glutathionyl-7,8-dihydronaphthalene glutathione-lyase (epoxide-forming)

Reaction: 1-Nitro-7-hydroxy-8-glutathionyl-7,8-dihydronaphthalene = H(+) + glutathione + 1-Nitronaphthalene-7,8-oxide
Mass and charge balanced.
EC numbers: 2.5.1.18 (glutathione transferase)

The same reaction in each source database:
- KEGG R07023 (1-nitro-7-hydroxy-8-glutathionyl-7,8-dihydronaphthalene glutathione-lyase (epoxide-forming)): 1-Nitronaphthalene-7,8-oxide + Glutathione <=> 1-Nitro-7-hydroxy-8-glutathionyl-7,8-dihydronaphthalene
- ModelSEED rxn04830 (1-nitro-7-hydroxy-8-glutathionyl-7,8-dihydronaphthalene glutathione-lyase (epoxide-forming); 1-Nitronaphthalene-7,8-oxide:glutathione R-transferase; R07023): GSH + 1-Nitronaphthalene-7,8-oxide = 1-Nitro-7-hydroxy-8-glutathionyl-7,8-dihydronaphthalene
- VMH HMR_7083: h + Reduced glutathione + 1-Nitronaphthalene-7,8-Oxide => 1-Nitro-7-Hydroxy-8-Glutathionyl-7,8-Dihydronaphthalene
